Curated chemical-gene interactions, Comparative Toxicogenomics Database (part 54 of 72)
Organism: Homo sapiens

- [Air Pollutants results in increased abundance of the compound] which results in decreased expression of SMIM15 mRNA (PMID 37586242)
- [Air Pollutants results in increased abundance of the compound] which results in decreased expression of SMIM19 mRNA (PMID 37586242)
- [Air Pollutants results in increased abundance of the compound] which results in decreased expression of SMIM20 mRNA (PMID 37586242)
- [Air Pollutants results in increased abundance of the compound] which results in decreased expression of SMIM3 mRNA (PMID 37586242)
- [Air Pollutants results in increased abundance of the compound] which results in increased expression of SMIM32 mRNA (PMID 37586242)
- [Air Pollutants results in increased abundance of the compound] which results in decreased expression of SMIM43 mRNA (PMID 37586242)
- [Air Pollutants results in increased abundance of the compound] which results in decreased expression of SMNDC1 mRNA (PMID 37586242)
- [Air Pollutants results in increased abundance of the compound] which results in decreased expression of SMOC1 mRNA (PMID 38156290)
- [Air Pollutants results in increased abundance of the compound] which results in increased expression of SMOX mRNA (PMID 38156290)
- [Air Pollutants results in increased abundance of the compound] which results in decreased expression of SMPD2 mRNA (PMID 38156290)
- [Vehicle Emissions results in increased abundance of the compound] which results in increased expression of SMPD4 mRNA (PMID 36877189)
- [Air Pollutants results in increased abundance of the compound] which results in decreased expression of SMPD5 mRNA (PMID 38200189)
- [Air Pollutants results in increased abundance of the compound] which results in decreased expression of SMPDL3A mRNA (PMID 38156290)
- [Air Pollutants results in increased abundance of the compound] which results in increased expression of SMTN mRNA (PMID 38156290)
- [Air Pollutants results in increased abundance of the compound] which results in increased expression of SMURF1 mRNA (PMID 37586242)
- [Air Pollutants results in increased abundance of the compound] which results in decreased expression of SMURF2 mRNA (PMID 37586242)
- [asarum oil results in increased abundance of Oils, Volatile] inhibits the reaction [the compound results in increased expression of SNAI1 protein] (PMID 35335934)
- Dexamethasone inhibits the reaction [the compound results in increased expression of SNAI1 protein] (PMID 35335934)
- stattic inhibits the reaction [the compound results in increased expression of SNAI1 protein] (PMID 39259283)
- [Air Pollutants results in increased abundance of the compound] which results in decreased expression of SNAI2 mRNA (PMID 37586242)
- [[Gasoline co-treated with 1-Butanol] results in increased abundance of [the compound co-treated with Polycyclic Aromatic Hydrocarbons]] which results in increased expression of SNAI2 mRNA (PMID 29432896)
- [Air Pollutants results in increased abundance of the compound] which results in decreased expression of SNAI3 mRNA (PMID 38200189)
- [Air Pollutants results in increased abundance of the compound] which results in increased expression of SNAP91 mRNA (PMID 38156290)
- [Air Pollutants results in increased abundance of the compound] which results in decreased expression of SNAPC1 mRNA (PMID 37586242)
- [Air Pollutants results in increased abundance of the compound] which results in increased expression of SNAPC2 mRNA (PMID 37586242)
- [Air Pollutants results in increased abundance of the compound] which results in decreased expression of SNAPIN mRNA (PMID 37586242)
- [Air Pollutants results in increased abundance of the compound] which results in decreased expression of SNCA mRNA (PMID 38156290)
- [Air Pollutants results in increased abundance of the compound] which results in increased expression of SNCA mRNA (PMID 38200189)
- [[Gasoline co-treated with Ethanol] results in increased abundance of [the compound co-treated with Polycyclic Aromatic Hydrocarbons]] which results in decreased expression of SNCA mRNA (PMID 29432896)
- [Gasoline results in increased abundance of [the compound co-treated with Polycyclic Aromatic Hydrocarbons]] which results in decreased expression of SNCA mRNA (PMID 29432896)
- [Air Pollutants results in increased abundance of the compound analog] which results in decreased expression of SNCG mRNA (PMID 38156290)
- [Air Pollutants results in increased abundance of the compound] which results in decreased expression of SNCG mRNA (PMID 38156290)
- [Air Pollutants results in increased abundance of the compound] which results in increased expression of SNCG mRNA (PMID 37586242)
- [Air Pollutants results in increased abundance of the compound] which results in increased expression of SNED1 mRNA (PMID 37586242)
- [Air Pollutants results in increased abundance of the compound] which results in increased expression of SNHG1 mRNA (PMID 38156290)
- [Air Pollutants results in increased abundance of the compound] which results in increased expression of SNHG12 mRNA (PMID 38156290)
- [Air Pollutants results in increased abundance of the compound analog] which results in increased expression of SNHG15 mRNA (PMID 38156290)
- [Air Pollutants results in increased abundance of the compound] which results in increased expression of SNHG15 mRNA (PMID 38156290)
- [Gasoline results in increased abundance of [the compound co-treated with Polycyclic Aromatic Hydrocarbons]] which results in increased expression of SNHG15 mRNA (PMID 29432896)
- [Air Pollutants results in increased abundance of the compound analog] which results in increased expression of SNHG26 mRNA (PMID 38156290)
- 2-methyl-2H-pyrazole-3-carboxylic acid (2-methyl-4-o-tolylazophenyl)amide inhibits the reaction [the compound results in decreased expression of SNHG29 mRNA] (PMID 28655636)
- [Air Pollutants results in increased abundance of the compound analog] which results in increased expression of SNHG32 mRNA (PMID 38156290)
- [Air Pollutants results in increased abundance of the compound] which results in increased expression of SNHG32 mRNA (PMID 38156290)
- [Air Pollutants results in increased abundance of the compound] which results in decreased expression of SNHG33 mRNA (PMID 37586242)
- [[Gasoline co-treated with isobutyl alcohol] results in increased abundance of [the compound co-treated with Polycyclic Aromatic Hydrocarbons]] which results in decreased expression of SNHG6 mRNA (PMID 29432896)
- [[Gasoline co-treated with 1-Butanol] results in increased abundance of [the compound co-treated with Polycyclic Aromatic Hydrocarbons]] which results in increased expression of SNHG7 mRNA (PMID 29432896)
- [[Gasoline co-treated with Ethanol] results in increased abundance of [the compound co-treated with Polycyclic Aromatic Hydrocarbons]] which results in increased expression of SNHG7 mRNA (PMID 29432896)
- [Gasoline results in increased abundance of [the compound co-treated with Polycyclic Aromatic Hydrocarbons]] which results in increased expression of SNHG7 mRNA (PMID 29432896)
- [Gasoline results in increased abundance of [the compound co-treated with Polycyclic Aromatic Hydrocarbons]] which results in increased expression of SNHG8 mRNA (PMID 29432896)
- [[Gasoline co-treated with isobutyl alcohol] results in increased abundance of [the compound co-treated with Polycyclic Aromatic Hydrocarbons]] which results in decreased expression of SNIP1 mRNA (PMID 29432896)
- [Air Pollutants results in increased abundance of the compound analog] which results in decreased expression of SNN mRNA (PMID 38156290)
- [Air Pollutants results in increased abundance of the compound] which results in decreased expression of SNN mRNA (PMID 38156290)
- [Air Pollutants results in increased abundance of the compound] which results in decreased expression of SNORA104 mRNA (PMID 38200189)
- [Air Pollutants results in increased abundance of the compound] which results in decreased expression of SNORA109 mRNA (PMID 38200189)
- [Air Pollutants results in increased abundance of the compound] which results in decreased expression of SNORA12 mRNA (PMID 38156290)
- [Air Pollutants results in increased abundance of the compound] which results in decreased expression of SNORA23 mRNA (PMID 38156290)
- [Air Pollutants results in increased abundance of the compound] which results in increased expression of SNORA37 mRNA (PMID 37586242)
- [Air Pollutants results in increased abundance of the compound] which results in increased expression of SNORA65 mRNA (PMID 37586242)
- [Air Pollutants results in increased abundance of the compound] which results in increased expression of SNORA71B mRNA (PMID 37586242)
- [Air Pollutants results in increased abundance of the compound] which results in increased expression of SNORA74D mRNA (PMID 38156290)
- [Air Pollutants results in increased abundance of the compound] which results in decreased expression of SNORA79 mRNA (PMID 38156290)
- [Air Pollutants results in increased abundance of the compound analog] which results in decreased expression of SNORA80E mRNA (PMID 38156290)
- [Air Pollutants results in increased abundance of the compound] which results in decreased expression of SNORA80E mRNA (PMID 38156290)
- [[Gasoline co-treated with 1-Butanol] results in increased abundance of [the compound co-treated with Polycyclic Aromatic Hydrocarbons]] which results in increased expression of SNORD104 mRNA (PMID 29432896)
- [[Gasoline co-treated with Ethanol] results in increased abundance of [the compound co-treated with Polycyclic Aromatic Hydrocarbons]] which results in increased expression of SNORD104 mRNA (PMID 29432896)
- [Gasoline results in increased abundance of [the compound co-treated with Polycyclic Aromatic Hydrocarbons]] which results in increased expression of SNORD104 mRNA (PMID 29432896)
- [Air Pollutants results in increased abundance of the compound] which results in increased expression of SNORD114-3 mRNA (PMID 37586242)
- [Air Pollutants results in increased abundance of the compound] which results in decreased expression of SNORD35B mRNA (PMID 38200189)
- [Air Pollutants results in increased abundance of the compound] which results in increased expression of SNORD8 mRNA (PMID 37586242)
- [Air Pollutants results in increased abundance of the compound] which results in decreased expression of SNORD89 mRNA (PMID 38156290)
- [[Gasoline co-treated with isobutyl alcohol] results in increased abundance of [the compound co-treated with Polycyclic Aromatic Hydrocarbons]] which results in decreased expression of SNORD96A mRNA (PMID 29432896)
- [Air Pollutants results in increased abundance of the compound] which results in decreased expression of SNRNP25 mRNA (PMID 37586242, 38156290)
- [[Gasoline co-treated with isobutyl alcohol] results in increased abundance of [the compound co-treated with Polycyclic Aromatic Hydrocarbons]] which results in decreased expression of SNRNP25 mRNA (PMID 29432896)
- [Gasoline results in increased abundance of [the compound co-treated with Polycyclic Aromatic Hydrocarbons]] which results in decreased expression of SNRNP25 mRNA (PMID 29432896)
- [Air Pollutants results in increased abundance of the compound] which results in decreased expression of SNRNP27 mRNA (PMID 37586242)
- [Air Pollutants results in increased abundance of the compound] which results in increased expression of SNRNP70 mRNA (PMID 37586242)
- [Air Pollutants results in increased abundance of the compound] which results in decreased expression of SNRPA1 mRNA (PMID 37586242)
- [Air Pollutants results in increased abundance of the compound] which results in decreased expression of SNRPB mRNA (PMID 37586242)
- [Air Pollutants results in increased abundance of the compound] which results in decreased expression of SNRPB2 mRNA (PMID 37586242)
- [Air Pollutants results in increased abundance of the compound] which results in decreased expression of SNRPD1 mRNA (PMID 37586242)
- 2-methyl-2H-pyrazole-3-carboxylic acid (2-methyl-4-o-tolylazophenyl)amide inhibits the reaction [the compound results in increased expression of SNRPD2 mRNA] (PMID 28655636)
- [Air Pollutants results in increased abundance of the compound] which results in decreased expression of SNRPD2 mRNA (PMID 38156290)
- [Air Pollutants results in increased abundance of the compound] which results in decreased expression of SNRPE mRNA (PMID 37586242)
- [Air Pollutants results in increased abundance of the compound] which results in decreased expression of SNRPF mRNA (PMID 37586242)
- [Gasoline results in increased abundance of [the compound co-treated with Polycyclic Aromatic Hydrocarbons]] which results in decreased expression of SNRPF mRNA (PMID 29432896)
- [Air Pollutants results in increased abundance of the compound] which results in increased expression of SNRPG mRNA (PMID 34015297)
- [[Gasoline co-treated with Ethanol] results in increased abundance of [the compound co-treated with Polycyclic Aromatic Hydrocarbons]] which results in decreased expression of SNRPG mRNA (PMID 29432896)
- [[Gasoline co-treated with 1-Butanol] results in increased abundance of [the compound co-treated with Polycyclic Aromatic Hydrocarbons]] which results in decreased expression of SNRPGP15 mRNA (PMID 29432896)
- [[Gasoline co-treated with Ethanol] results in increased abundance of [the compound co-treated with Polycyclic Aromatic Hydrocarbons]] which results in decreased expression of SNRPGP2 mRNA (PMID 29432896)
- [Air Pollutants results in increased abundance of the compound] which results in decreased expression of SNTB1 mRNA (PMID 38156290)
- [[Gasoline co-treated with 1-Butanol] results in increased abundance of [the compound co-treated with Polycyclic Aromatic Hydrocarbons]] which results in increased expression of SNU13 mRNA (PMID 29432896)
- [Air Pollutants results in increased abundance of the compound] which results in decreased expression of SNUPN mRNA (PMID 37586242)
- [Air Pollutants results in increased abundance of the compound] which results in decreased expression of SNW1 mRNA (PMID 37586242)
- [Air Pollutants results in increased abundance of the compound] which results in decreased expression of SNX14 mRNA (PMID 37586242)
- [Air Pollutants results in increased abundance of the compound] which results in increased expression of SNX15 mRNA (PMID 37586242)
- [Air Pollutants results in increased abundance of the compound analog] which results in increased expression of SNX16 mRNA (PMID 38156290)
- [Air Pollutants results in increased abundance of the compound] which results in decreased expression of SNX16 mRNA (PMID 37586242)
- [Air Pollutants results in increased abundance of the compound] which results in decreased expression of SNX2 mRNA (PMID 37586242)
- [Air Pollutants results in increased abundance of the compound] which results in decreased expression of SNX21 mRNA (PMID 37586242)
- [Air Pollutants results in increased abundance of the compound analog] which results in decreased expression of SNX22 mRNA (PMID 38156290)
- [Air Pollutants results in increased abundance of the compound] which results in decreased expression of SNX22 mRNA (PMID 38156290)
- [Air Pollutants results in increased abundance of the compound] which results in increased expression of SNX24 mRNA (PMID 38156290)
- [Air Pollutants results in increased abundance of the compound] which results in decreased expression of SNX3 mRNA (PMID 37586242)
- [Air Pollutants results in increased abundance of the compound] which results in decreased expression of SNX4 mRNA (PMID 37586242)
- [[Gasoline co-treated with isobutyl alcohol] results in increased abundance of [the compound co-treated with Polycyclic Aromatic Hydrocarbons]] which results in increased expression of SNX5P2 mRNA (PMID 29432896)
- [Air Pollutants results in increased abundance of the compound] which results in decreased expression of SNX6 mRNA (PMID 37586242)
- [Air Pollutants results in increased abundance of the compound] which results in decreased expression of SNX7 mRNA (PMID 37586242)
- [[Gasoline co-treated with isobutyl alcohol] results in increased abundance of [the compound co-treated with Polycyclic Aromatic Hydrocarbons]] which results in decreased expression of SNX8 mRNA (PMID 29432896)
- [Vehicle Emissions results in increased abundance of the compound] which results in decreased expression of SNX9 mRNA (PMID 36877189)
- [Air Pollutants results in increased abundance of the compound] which results in decreased expression of SOAT1 mRNA (PMID 37586242)
- [Air Pollutants results in increased abundance of the compound analog] which results in decreased expression of SOBP mRNA (PMID 38156290)
- 2-methyl-2H-pyrazole-3-carboxylic acid (2-methyl-4-o-tolylazophenyl)amide inhibits the reaction [the compound results in decreased expression of SOCS2 mRNA] (PMID 28655636)
- [Air Pollutants results in increased abundance of the compound analog] which results in increased expression of SOCS2 mRNA (PMID 38156290)
- [Air Pollutants results in increased abundance of the compound] which results in increased expression of SOCS2 mRNA (PMID 38156290)
- [Air Pollutants results in increased abundance of the compound analog] which results in increased expression of SOCS2-AS1 mRNA (PMID 38156290)
- [Air Pollutants results in increased abundance of the compound] which results in increased expression of SOCS2-AS1 mRNA (PMID 38156290)
- [Air Pollutants results in increased abundance of the compound analog] which results in increased expression of SOCS3 mRNA (PMID 38156290)
- [Air Pollutants results in increased abundance of the compound] which results in increased expression of SOCS3 mRNA (PMID 37586242, 38156290)
- [Air Pollutants results in increased abundance of the compound] which results in decreased expression of SOCS5 mRNA (PMID 37586242)
- [Air Pollutants results in increased abundance of the compound] which results in decreased expression of SOCS6 mRNA (PMID 37586242)
- [Air Pollutants results in increased abundance of the compound] which results in increased expression of SOCS7 mRNA (PMID 38156290)
- Acetylcysteine inhibits the reaction [[Vehicle Emissions results in increased abundance of the compound] which results in increased expression of SOD1 protein] (PMID 28013216)
- [Air Pollutants results in increased abundance of the compound] which results in decreased expression of SOD1 mRNA (PMID 37586242)
- [Air Pollutants results in increased abundance of the compound] which results in increased expression of SOD1 mRNA (PMID 32248990)
- oxidized-L-alpha-1-palmitoyl-2-arachidonoyl-sn-glycero-3-phosphorylcholine promotes the reaction [the compound affects the expression of SOD1 mRNA] (PMID 17655762)
- [the compound co-treated with Hydrocarbons] results in increased expression of SOD1 mRNA (PMID 34653646)
- the compound promotes the reaction [oxidized-L-alpha-1-palmitoyl-2-arachidonoyl-sn-glycero-3-phosphorylcholine affects the expression of SOD1 mRNA] (PMID 17655762)
- [Vehicle Emissions results in increased abundance of the compound] which results in increased expression of SOD1 protein (PMID 28013216)
- [Air Pollutants results in increased abundance of the compound] which results in increased expression of SOD2 mRNA (PMID 28649040)
- [Air Pollutants results in increased abundance of the compound] which results in increased methylation of SOD2 promoter (PMID 31220783)
- Butylated Hydroxyanisole inhibits the reaction [the compound results in decreased activity of SOD2 protein] (PMID 36007723)
- [the compound co-treated with Hydrocarbons] results in decreased expression of SOD2 mRNA (PMID 34653646)
- SOD2 gene SNP results in increased susceptibility to [Air Pollutants results in increased abundance of the compound] (PMID 30477822)
- [SOD2 gene SNP results in increased susceptibility to [Air Pollutants results in increased abundance of the compound]] which results in increased abundance of Homocysteine (PMID 30477822)
- [Air Pollutants results in increased abundance of the compound] which results in increased expression of SOD3 mRNA (PMID 37586242)
- [Air Pollutants results in increased abundance of the compound analog] which results in decreased expression of SORBS1 mRNA (PMID 38156290)
- [Air Pollutants results in increased abundance of the compound analog] which results in decreased expression of SORBS2 mRNA (PMID 38156290)
- [Air Pollutants results in increased abundance of the compound] which results in decreased expression of SORBS2 mRNA (PMID 38156290)
- [Air Pollutants results in increased abundance of the compound analog] which results in decreased expression of SORBS3 mRNA (PMID 38156290)
- [Air Pollutants results in increased abundance of the compound] which results in decreased expression of SORBS3 mRNA (PMID 38156290)
- [Air Pollutants results in increased abundance of the compound] which results in increased expression of SORBS3 mRNA (PMID 37586242)
- [Gasoline results in increased abundance of [the compound co-treated with Polycyclic Aromatic Hydrocarbons]] which results in increased expression of SORBS3 mRNA (PMID 29432896)
- [Vehicle Emissions results in increased abundance of the compound] which results in increased expression of SORBS3 mRNA (PMID 36877189)
- [Vehicle Emissions results in increased abundance of the compound] which results in increased expression of SORCS2 mRNA (PMID 36877189)
- [Air Pollutants results in increased abundance of the compound analog] which results in decreased expression of SORL1 mRNA (PMID 38156290)
- [Air Pollutants results in increased abundance of the compound] which results in decreased expression of SORL1 mRNA (PMID 38156290)
- [Air Pollutants results in increased abundance of the compound] which results in decreased expression of SORT1 mRNA (PMID 38156290)
- [[Gasoline co-treated with 1-Butanol] results in increased abundance of [the compound co-treated with Polycyclic Aromatic Hydrocarbons]] which results in decreased expression of SORT1 mRNA (PMID 29432896)
- [Air Pollutants results in increased abundance of the compound] which results in decreased methylation of SOS1 gene (PMID 36442402)
- [Air Pollutants results in increased abundance of the compound] which results in increased expression of SOS1 mRNA (PMID 36442402)
- [Air Pollutants results in increased abundance of the compound] which results in increased expression of SOS2 mRNA (PMID 36442402)
- [Air Pollutants results in increased abundance of the compound] which results in decreased expression of SOWAHB mRNA (PMID 38200189)
- [Air Pollutants results in increased abundance of the compound] which results in decreased expression of SOWAHC mRNA (PMID 37586242)
- [Air Pollutants results in increased abundance of the compound] which results in increased expression of SOWAHC mRNA (PMID 38156290)
- [Air Pollutants results in increased abundance of the compound] which results in decreased expression of SOWAHD mRNA (PMID 38156290)
- [Air Pollutants results in increased abundance of the compound] which results in decreased expression of SOX11 mRNA (PMID 37586242)
- [Air Pollutants results in increased abundance of the compound] which results in decreased expression of SOX12 mRNA (PMID 38156290)
- [Air Pollutants results in increased abundance of the compound] which results in decreased expression of SOX15 mRNA (PMID 38200189)
- [[Gasoline co-treated with 1-Butanol] results in increased abundance of [the compound co-treated with Polycyclic Aromatic Hydrocarbons]] which results in increased expression of SOX15 mRNA (PMID 29432896)
- [[Gasoline co-treated with Ethanol] results in increased abundance of [the compound co-treated with Polycyclic Aromatic Hydrocarbons]] which results in increased expression of SOX15 mRNA (PMID 29432896)
- [[Gasoline co-treated with isobutyl alcohol] results in increased abundance of [the compound co-treated with Polycyclic Aromatic Hydrocarbons]] which results in increased expression of SOX15 mRNA (PMID 29432896)
- [Gasoline results in increased abundance of [the compound co-treated with Polycyclic Aromatic Hydrocarbons]] which results in increased expression of SOX15 mRNA (PMID 29432896)
- [Air Pollutants results in increased abundance of the compound] which results in increased expression of SOX2 mRNA (PMID 37586242)
- [Air Pollutants results in increased abundance of the compound analog] which results in decreased expression of SOX4 mRNA (PMID 38156290)
- [Air Pollutants results in increased abundance of the compound] which results in decreased expression of SOX4 mRNA (PMID 38156290)
- [Air Pollutants results in increased abundance of the compound] which results in decreased expression of SOX6 mRNA (PMID 38156290)
- [Vehicle Emissions results in increased abundance of the compound] which results in increased expression of SOX6 mRNA (PMID 36877189)
- [[Gasoline co-treated with 1-Butanol] results in increased abundance of [the compound co-treated with Polycyclic Aromatic Hydrocarbons]] which results in increased expression of SOX7 mRNA (PMID 29432896)
- [[Gasoline co-treated with 1-Butanol] results in increased abundance of [the compound co-treated with Polycyclic Aromatic Hydrocarbons]] which results in decreased expression of SP1 mRNA (PMID 29432896)
- [Air Pollutants results in increased abundance of the compound] which results in increased expression of SP140 mRNA (PMID 37586242)
- 2-methyl-2H-pyrazole-3-carboxylic acid (2-methyl-4-o-tolylazophenyl)amide inhibits the reaction [the compound results in decreased expression of SP140L mRNA] (PMID 28655636)
- [Vehicle Emissions results in increased abundance of the compound] which results in increased expression of SP140L mRNA (PMID 36877189)
- [Air Pollutants results in increased abundance of the compound] which affects the methylation of SP9 gene (PMID 38723642)
- [Air Pollutants results in increased abundance of the compound] which results in decreased expression of SPA17 mRNA (PMID 37586242)
- [[Gasoline co-treated with isobutyl alcohol] results in increased abundance of [the compound co-treated with Polycyclic Aromatic Hydrocarbons]] which results in decreased expression of SPA17 mRNA (PMID 29432896)
- [Air Pollutants results in increased abundance of the compound analog] which results in decreased expression of SPACA6 mRNA (PMID 38156290)
- [Air Pollutants results in increased abundance of the compound] which results in decreased expression of SPACA6 mRNA (PMID 38156290)
- [Air Pollutants results in increased abundance of the compound] which results in decreased expression of SPAG1 mRNA (PMID 37586242)
- [Vehicle Emissions results in increased abundance of the compound] which results in increased expression of SPAG1 mRNA (PMID 36877189)
- [Air Pollutants results in increased abundance of the compound analog] which results in decreased expression of SPARC mRNA (PMID 38156290)
- [Air Pollutants results in increased abundance of the compound] which results in decreased expression of SPARC mRNA (PMID 37586242, 38156290, 38200189)
- [Air Pollutants results in increased abundance of the compound] which results in decreased expression of SPART mRNA (PMID 37586242)
- 2-methyl-2H-pyrazole-3-carboxylic acid (2-methyl-4-o-tolylazophenyl)amide inhibits the reaction [the compound results in increased expression of SPAST mRNA] (PMID 28655636)
- [Air Pollutants results in increased abundance of the compound] which results in decreased expression of SPAST mRNA (PMID 37586242)
- [Air Pollutants results in increased abundance of the compound analog] which results in decreased expression of SPATA13 mRNA (PMID 38156290)
- [Air Pollutants results in increased abundance of the compound] which results in decreased expression of SPATA13 mRNA (PMID 38156290)
- [Air Pollutants results in increased abundance of the compound] which results in increased expression of SPATA18 mRNA (PMID 38156290)
- [Air Pollutants results in increased abundance of the compound] which results in increased expression of SPATA25 mRNA (PMID 37586242)
- [Air Pollutants results in increased abundance of the compound] which results in decreased expression of SPATA31C2 mRNA (PMID 38200189)
- [Air Pollutants results in increased abundance of the compound] which results in decreased expression of SPATA7 mRNA (PMID 37586242)
- 2-methyl-2H-pyrazole-3-carboxylic acid (2-methyl-4-o-tolylazophenyl)amide inhibits the reaction [the compound results in decreased expression of SPATS2L mRNA] (PMID 28655636)
- [[Gasoline co-treated with isobutyl alcohol] results in increased abundance of [the compound co-treated with Polycyclic Aromatic Hydrocarbons]] which results in increased expression of SPATS2L mRNA (PMID 29432896)
- [Vehicle Emissions results in increased abundance of the compound] which results in increased expression of SPATS2L mRNA (PMID 36877189)
- [Air Pollutants results in increased abundance of the compound] which results in decreased expression of SPC24 mRNA (PMID 38156290)
- [[Gasoline co-treated with 1-Butanol] results in increased abundance of [the compound co-treated with Polycyclic Aromatic Hydrocarbons]] which results in decreased expression of SPC24 mRNA (PMID 29432896)
- [Air Pollutants results in increased abundance of the compound] which results in decreased expression of SPC25 mRNA (PMID 37586242)
- [Air Pollutants results in increased abundance of the compound] which results in decreased expression of SPCS1 mRNA (PMID 37586242)
- [Air Pollutants results in increased abundance of the compound] which results in decreased expression of SPCS2 mRNA (PMID 37586242)
- [Air Pollutants results in increased abundance of the compound] which results in decreased expression of SPDL1 mRNA (PMID 37586242)
- [[Gasoline co-treated with 1-Butanol] results in increased abundance of [the compound co-treated with Polycyclic Aromatic Hydrocarbons]] which results in decreased expression of SPDYE8 mRNA (PMID 29432896)
- [Vehicle Emissions results in increased abundance of the compound] which results in decreased expression of SPECC1 mRNA (PMID 36877189)

Compound: Particulate Matter (MeSH D052638)
